PEX3: pathway-derived functional interactions
Reactome functional interaction network. Organism: Homo sapiens.

PEX3 is functionally linked, without direction, to [same complex, shared input] ABCD1, ABCD2, ABCD3, ACBD5, ALDH3A2, ATAD1, FIS1, GDAP1, PEX11B, PEX12, PEX13, PEX14, PEX16, PEX19, PEX2, PEX26, PXMP2, PXMP4, SLC25A17.